Peiminine Induces G0/G1-Phase Arrest, Apoptosis, and Autophagy via the ROS/JNK Signaling Pathway in Human Osteosarcoma Cells in Vitro and in Vivo
Peiminine Induces G0/G1-Phase Arrest, Apoptosis, and Autophagy via the ROS/JNK Signaling Pathway in Human Osteosarcoma Cells in Vitro and in Vivo . Lei Yu, et al. Front Pharmacol. 2021;12:770846. PMC8633898, F9

A diagram of the effects of peiminine on osteosarcoma (OS) cells.
